ZC4H2: innate immunity interactions
Curated in InnateDB. Organism: Homo sapiens.

ZC4H2 interacts with AGGF1 (physical association). anti tag coimmunoprecipitation, epithelial cell, embryonic kidney cell line, PMID 26186194
ZC4H2 interacts with HOOK3 (physical association). anti tag coimmunoprecipitation, epithelial cell, embryonic kidney cell line, PMID 26186194
ZC4H2 interacts with RNF220 (physical association). anti tag coimmunoprecipitation, epithelial cell, embryonic kidney cell line, PMID 26186194